Organism: Homo sapiens
Category: Metabolite Pathway / Metabolic

Summary:
Metabolites of Diroximel fumarate are predicted with biotransformer.

Proteins:
Cytochrome P450 3A4 (CYP3A4, P08684)

Compounds and other labels in the diagram:
Liver

References:
PMID 35536252, PMID 11181494, PMID 3460094, PMID 3267210

Pathway: Diroximel fumarate Predicted Metabolism Pathway (SMP0174575)